Organism: Saccharomyces cerevisiae S288C
Source: Cyclebase 3.0 (Santos et al. 2015, PMID:25378319)

Genes (58):
- AIM45 (Aim45p): (rank 465, peak 56%)
- AUR1 (inositol phosphorylceramide synthase): (rank 445, peak 58%)
- BOI2 (Boi2p): (rank 495, peak 54%)
- BUD3 (Bud3p): (rank 13, peak 59%)
- CDC11 (septin CDC11): (rank 329, peak 51%)
- CHA1 (L-serine/L-threonine ammonia-lyase CHA1): (rank 543, peak 54%)
- CIK1 (Cik1p): (rank 443, peak 53%)
- CPR8 (peptidylprolyl isomerase family protein CPR8): (rank 580, peak 51%)
- CRP1 (Crp1p): (rank 292, peak 53%)
- CSM1 (Csm1p): (rank 475, peak 50%)
- DIF1 (Dif1p): (rank 359, peak 52%)
- DYN3 (dynein light intermediate chain): (rank 579, peak 55%)
- EKI1 (bifunctional choline kinase/ethanolamine kinase EKI1): (rank 441, peak 59%)
- ENV9 (Env9p): (rank 502, peak 51%)
- FIN1 (Fin1p): (rank 566, peak 53%)
- FIR1 (Fir1p): (rank 129, peak 52%)
- FKH1 (forkhead family transcription factor FKH1): (rank 86, peak 51%)
- FKH2 (forkhead family transcription factor FKH2): (rank 386, peak 57%)
- GAS5 (1,3-beta-glucanosyltransferase): (rank 296, peak 58%)
- GCR1 (transcription regulator GCR1): (rank 549, peak 57%)
- GLG2 (glycogenin glucosyltransferase GLG2): (rank 289, peak 56%)
- GLO3 (ADP-ribosylation factor GTPase-activating protein): (rank 521, peak 50%)
- GNA1 (glucosamine 6-phosphate N-acetyltransferase): (rank 464, peak 58%)
- GPI13 (mannose-ethanolamine phosphotransferase GPI13): (rank 366, peak 50%)
- HEK2 (Hek2p): (rank 276, peak 55%)
- HSL7 (protein arginine N-methyltransferase): (rank 446, peak 59%)
- HTZ1 (histone H2AZ): (rank 164, peak 50%)
- LCB3 (sphinganine kinase LCB3): (rank 496, peak 50%)
- MBP1 (transcription factor MBP1): (rank 399, peak 52%)
- MNN11 (alpha-1,6-mannosyltransferase): (rank 594, peak 52%)
- MPS1 (serine/threonine/tyrosine protein kinase MPS1): (rank 562, peak 51%)
- MRT4 (ribosome assembly factor MRT4): (rank 532, peak 57%)
- NUP2 (nucleoporin NUP2): (rank 525, peak 53%)
- NVJ3 (Nvj3p): (rank 552, peak 54%)
- OCA1 (putative tyrosine protein phosphatase OCA1): (rank 560, peak 53%)
- ORC1 (origin recognition complex subunit 1): (rank 385, peak 55%)
- PCL7 (Pcl7p): (rank 300, peak 53%)
- PDR1 (drug-responsive transcription factor PDR1): (rank 556, peak 56%)
- PGA3 (cytochrome-b5 reductase): (rank 317, peak 57%)
- PNP1 (purine-nucleoside phosphorylase): (rank 440, peak 52%)
- SAS3 (histone acetyltransferase): (rank 557, peak 54%)
- SCY1 (Scy1p): (rank 568, peak 52%)
- SGS1 (ATP-dependent DNA helicase SGS1): (rank 390, peak 51%)
- TCB3 (Tcb3p): (rank 436, peak 59%)
- TUB1 (alpha-tubulin TUB1): (rank 231, peak 50%)
- TUB3 (alpha-tubulin TUB3): (rank 592, peak 55%)
- VAC17 (Vac17p): (rank 176, peak 58%)
- VIK1 (Vik1p): (rank 241, peak 50%)
- VTC5 (Vtc5p): (rank 269, peak 58%)
- YBR242W (5'-deoxynucleotidase): (rank 232, peak 59%)
- YCG1 (condensin subunit YCG1): (rank 394, peak 54%)
- YCK1 (serine/threonine protein kinase YCK1): (rank 358, peak 54%)
- YGK1 (5'-deoxynucleotidase): (rank 218, peak 52%)
- YKL069W (L-methionine (R)-S-oxide reductase): (rank 311, peak 53%)
- YLL032C (uncharacterized protein): (rank 148, peak 58%)
- YLL067W-A: (rank 437, peak 55%)
- YLR156W (uncharacterized protein): (rank 8, peak 57%)
- YLR159W (uncharacterized protein): (rank 198, peak 52%)

Gene list: Periodic genes peaking at 50 to 59% of the cell cycle
Peak time is given as a percentage of the cycle, counted from cell division.
Parent terms: is a Cell-cycle periodic genes (top 600 by Cyclebase rank)
